Pathway figure: Mito-inflammatory convergence in epileptogenesis
Paper: From insult to hyperexcitability: pharmacological targeting of MyD88 and JAK/STAT3 pathways in epilepsy. Ahmed M. Abdelaziz, et al. Inflammopharmacology. 2026 Apr 13;34(5). PMC13179195, F1

Caption: The mito-inflammatory convergence in epileptogenesis. This loop shows how dysfunctional mitochondria and brain inflammation fuel one another to turn a one-time brain injury into a lifelong seizure disorder. The crosstalk between these two forces, driven by key signaling pathways like NF-κB and mTOR, leads to leaky brain barriers and hyperactive neurons. Addressing this trinity of issues with specialized diets and targeted medication offers a way to treat the underlying cause of the disease rather than just the symptoms
